MNXR145226: 2-hydroxymuconate-semialdehyde formylhydrolase

Reaction: (2E)-2-hydroxypenta-2,4-dienoate (MNXM1107795) + H(+) (MNXM1) + formate (MNXM39) = (2E,4Z)-2-hydroxy-6-oxohexa-2,4-dienoate (MNXM726700) + H2O (WATER)
Mass and charge balanced.
EC numbers: 3.7.1.9 (2-hydroxymuconate-6-semialdehyde hydrolase)

The same reaction in each source database:
- KEGG R02604 (2-hydroxymuconate-semialdehyde formylhydrolase): 2-Hydroxy-2,4-pentadienoate + Formate <=> 2-Hydroxymuconate semialdehyde + H2O
